Target: PI4KB
Organism: Homo sapiens
Identifier: Q9UBF8
Protein name: Phosphatidylinositol 4-kinase beta

Regulation collected from pathway and interaction resources:
- PRKD1 (Serine/threonine-protein kinase D1) activates PI4KB [HPRD, PhosphoSite, REACH, RLIMS-P, SIGNOR, iPTMnet, phosphoELM; PMID 26459638, 28495678, 33090289, 16912074, 23572552]
- PRKD2 (Serine/threonine-protein kinase D2) activates PI4KB [HPRD, PhosphoSite, SIGNOR, iPTMnet, phosphoELM; PMID 11277933, 16100512, 16606619, 16912074]
- CDK1 (Cyclin-dependent kinase 1) acts on PI4KB [HPRD, Kinexus, PhosphoSite, iPTMnet, phosphoELM; PMID 18220336]
- PKD1 (Polycystin-1) acts on PI4KB [Kinexus; PMID 18669648]
- PKD2 (Polycystin-2) acts on PI4KB [Kinexus; PMID 18669648]
- STK38 (Serine/threonine-protein kinase 38) activates PI4KB [SIGNOR, iPTMnet; PMID 22445341]
- Signalling regulators without a cited paper, each activates PI4KB: EEF1A2, ITGAV, ITGB3, VTN [Wang]
- AR (Androgen receptor) regulates transcription of PI4KB [HTRIdb; PMID 20610535]
- FOXP3 (Forkhead box protein P3) regulates transcription of PI4KB [HTRIdb; PMID 20554955]
- Phosphorylation at Ser266 by CDK1 [KEA, PhosphoSite; PMID 18220336]
- Phosphorylation at Ser277 by STK38 [PhosphoSite, SIGNOR; PMID 22445341]
- Phosphorylation at Ser294 by PRKD1 [PhosphoSite, REACH, RLIMS-P, SIGNOR; PMID 16912074, 23572552]; PRKD2 [PhosphoSite, SIGNOR; PMID 16912074]; PKD1 [KEA; PMID 18669648]; PKD2 [KEA; PMID 18669648]
- Binding partners, no direction known: ACBD3 [HINT, Lit-BM-17; PMID 22124328, 23572552, 27009356]; NCS1 [BioGRID, HPRD, SPIKE; PMID 14607934, 11526106, 12244129, 16189514]; RAB11A [DIP, HINT, IntAct; PMID 24876499, 26756197, 26885694]; YWHAB [HINT, HPRD, IntAct, SPIKE; PMID 15324660, 17353931, 24255178, 33961781, 35271311, 17145710]; YWHAG [HINT, HPRD, IntAct, SPIKE; PMID 15324660, 17353931, 33961781, 35271311, 36931259, 17145710]; YWHAQ [DOMINO, HINT, HPRD, IntAct, SPIKE; PMID 15324660, 16912074, 17353931, 33961781, 35271311, 36931259, 17145710]

Intercellular roles and location: intracellular, receptor